EC 4.3.1.B2: imidazole glycerol phosphate synthase (BRENDA) (part 1 of 2)
Reaction: L-glutamine + H2O = L-glutamate + NH3
Class: Lyases > Carbon-nitrogen lyases > Ammonia-lyases
Synonyms: HIS7, IGP synthase, IGPS, ImGP synthase
BRENDA pathways: glutamate and glutamine metabolism; histidine metabolism
KEGG pathways: Alanine, aspartate and glutamate metabolism; Biosynthesis of secondary metabolites; Histidine metabolism
MetaCyc pathways: L-asparagine biosynthesis III (tRNA-dependent); L-citrulline biosynthesis; L-glutamate biosynthesis I; L-glutamine degradation I; L-histidine biosynthesis; ammonia assimilation cycle III; glutaminyl-tRNAgln biosynthesis via transamidation

Klem, T.J.; Davisson, V.J. Imidazole glycerol phosphate synthase: the glutamine amidotransferase in histidine biosynthesis (1993), Biochemistry, 32, 5177-5186.
Organisms: Escherichia coli
Protein: hisH (P60595), hisF (P60664) (P60595: IGP synthase glutamine amidotransferase subunit, P60664: IGP synthase cyclase subunit)
Reaction and mechanism: L-glutamine + H2O = L-glutamate + NH3 ((1a)); N1-[(5'-phosphoribulosyl)formimino]-5-aminoimidazole-4-carboxamido-1-beta-D-ribofuranosyl 5'-phosphate + L-glutamine = L-glutamate + D-erythro-1-(imidazol-4-yl)glycerol phosphate + 5-amino-1-(5-phospho-D-ribosyl)imidazole-4-carboxamide (overall reaction); N1-[(5'-phosphoribulosyl)formimino]-5-aminoimidazole-4-carboxamido-1-beta-D-ribofuranosyl 5'-phosphate + NH3 = D-erythro-1-(imidazol-4-yl)glycerol phosphate + 5-amino-1-(5-phospho-D-ribosyl)imidazole-4-carboxamide ((1b))
Natural substrates and products: N1-[(5'-phosphoribulosyl)formimino]-5-aminoimidazole-4-carboxamido-1-beta-D-ribofuranosyl 5'-phosphate + L-glutamine -> L-glutamate + D-erythro-1-(imidazol-4-yl)glycerol phosphate + 5-amino-1-(5-phospho-D-ribosyl)imidazole-4-carboxamide (for the IGP synthase holoenzyme L-glutamine is a more efficient substrate relative to ammonium ion by a factor of 1000. The HisF subunit alone does not ulilize L-glutamine. It supports an ammonia-dependent reaction with a turnover number similar to that of the holoenzyme with glutamine; product: D-erythro-1-(imidazol-4-yl)glycerol phosphate i.e. (2R,3S)-2,3-dihydroxy-3-(1H-imidazol-4-yl)propyl phosphate. 5-Amino-1-(5-phospho-D-ribosyl)imidazole-4-carboxamide i.e. [(2R,3S,4R,5R)-5-(4-carbamoyl-5-aminoimidazol-1-yl)-3,4-dihydroxyoxolan-2-yl]methyl phosphate i.e. AICAR)
Substrates and products: the glutaminase activity for the holoenzyme is 0.8% of that in the presence of the nucleotide substrate N1-[(5'-phosphoribulosyl)formimino]-5-aminoimidazole-4-carboxamido-1-beta-D-ribofuranosyl 5'-phosphate; N1-[(5'-phosphoribulosyl)formimino]-5-aminoimidazole-4-carboxamido-1-beta-D-ribofuranosyl 5'-phosphate + NH3 -> D-erythro-1-(imidazol-4-yl)glycerol phosphate + 5-amino-1-(5-phospho-D-ribosyl)imidazole-4-carboxamide (the protein encoded by the hisF gene has an ammonia-dependent activity, it does not utilize L-glutamine as substrate. The ammonia-dependent reaction is completely independent of the HisH protein; product: D-erythro-1-(imidazol-4-yl)glycerol phosphate i.e. (2R,3S)-2,3-dihydroxy-3-(1H-imidazol-4-yl)propyl phosphate. 5-Amino-1-(5-phospho-D-ribosyl)imidazole-4-carboxamide i.e. [(2R,3S,4R,5R)-5-(4-carbamoyl-5-aminoimidazol-1-yl)-3,4-dihydroxyoxolan-2-yl]methyl phosphate i.e. AICAR); N1-[(5'-phosphoribulosyl)formimino]-5-aminoimidazole-4-carboxamido-1-beta-D-ribofuranosyl 5'-phosphate + NH4+ -> D-erythro-1-(imidazol-4-yl)glycerol phosphate + 5-amino-1-(5-phospho-D-ribosyl)imidazole-4-carboxamide (the protein encoded by the hisF gene has an ammonia-dependent activity, it does not utilize L-glutamine as substrate. The ammonia-dependent reaction is completely independent of the HisH protein; product: D-erythro-1-(imidazol-4-yl)glycerol phosphate i.e. (2R,3S)-2,3-dihydroxy-3-(1H-imidazol-4-yl)propyl phosphate. 5-Amino-1-(5-phospho-D-ribosyl)imidazole-4-carboxamide i.e. [(2R,3S,4R,5R)-5-(4-carbamoyl-5-aminoimidazol-1-yl)-3,4-dihydroxyoxolan-2-yl]methyl phosphate i.e. AICAR)
Inhibitors (-): MgCl2 (10 mM, activity is reduced by 22%); MnCl2 (10 mM, activity is reduced by 58%)
KM: 0.0015 mM for L-glutamine (pH 8.0, 30°C, IGP synthase holoenzyme); 0.021 mM for N1-[(5'-phosphoribulosyl)formimino]-5-aminoimidazole-4-carboxamido-1-beta-D-ribofuranosyl 5'-phosphate (pH 8.0, 30°C, HisF subunit, saturating concentrations of ammonium chloride can not be achieved due to inhibition of the enzyme activity at chloride ion concentrations); 0.24 mM for N1-[(5'-phosphoribulosyl)formimino]-5-aminoimidazole-4-carboxamido-1-beta-D-ribofuranosyl 5'-phosphate (pH 8.0, 30°C, IGP synthase holoenzyme); 15 mM for NH3 (pH 8.0, 30°C, HisF subunit); 16 mM for NH3 (pH 8.0, 30°C, IGP synthase holoenzyme); 266 mM for NH4+ (pH 8.0, 30°C, HisF subunit); 291 mM for NH4+ (pH 8.0, 30°C, IGP synthase holoenzyme)
kcat: 5.7 s-1 for N1-[(5'-phosphoribulosyl)formimino]-5-aminoimidazole-4-carboxamido-1-beta-D-ribofuranosyl 5'-phosphate (pH 8.0, 30°C, HisF subunit); 8.5 s-1 for L-glutamine (pH 8.0, 30°C, IGP synthase holoenzyme); 8.6 s-1 for NH3 (pH 8.0, 30°C, HisF subunit); 8.6 s-1 for NH4+ (pH 8.0, 30°C, HisF subunit); 8.8 s-1 for NH4+ (pH 8.0, 30°C, IGP synthase holoenzyme); 9.1 s-1 for N1-[(5'-phosphoribulosyl)formimino]-5-aminoimidazole-4-carboxamido-1-beta-D-ribofuranosyl 5'-phosphate (pH 8.0, 30°C, IGP synthase holoenzyme)
kcat/KM: 0.03 mM-1 s-1 for NH4+ (pH 8.0, 30°C, IGP synthase holoenzyme); 0.032 mM-1 s-1 for NH4+ (pH 8.0, 30°C, HisF subunit); 0.55 mM-1 s-1 for NH3 (pH 8.0, 30°C, IGP synthase holoenzyme); 0.57 mM-1 s-1 for NH3 (pH 8.0, 30°C, HisF subunit); 38 mM-1 s-1 for N1-[(5'-phosphoribulosyl)formimino]-5-aminoimidazole-4-carboxamido-1-beta-D-ribofuranosyl 5'-phosphate (pH 8.0, 30°C, IGP synthase holoenzyme); 270 mM-1 s-1 for N1-[(5'-phosphoribulosyl)formimino]-5-aminoimidazole-4-carboxamido-1-beta-D-ribofuranosyl 5'-phosphate (pH 8.0, 30°C, HisF subunit); 5700 mM-1 s-1 for L-glutamine (pH 8.0, 30°C, IGP synthase holoenzyme)
Subunits: dimer (1 * 11600 (HisH) + 1 * 31600 (HisF), gel filtration (Sephacryl S-100), the HisH and HisF proteins form a stable 1:1 dimeric complex that constitutes the imidazole glycerol phosphate synthase holoenzyme); dimer (1 * 21655 (HisH) + 1 * 28457 (HisF), calculated from sequence, the HisH and HisF proteins form a stable 1:1 dimeric complex that constitutes the imidazole glycerol phosphate synthase holoenzyme)
Molecular weight: 11600 Da (1 * 11600 (HisH) + 1 * 31600 (HisF), gel filtration (Sephacryl S-100), the HisH and HisF proteins form a stable 1:1 dimeric complex that constitutes the imidazole glycerol phosphate synthase holoenzyme); 21655 Da (1 * 21655 (HisH) + 1 * 28457 (HisF), calculated from sequence, the HisH and HisF proteins form a stable 1:1 dimeric complex that constitutes the imidazole glycerol phosphate synthase holoenzyme); 28457 Da (1 * 21655 (HisH) + 1 * 28457 (HisF), calculated from sequence, the HisH and HisF proteins form a stable 1:1 dimeric complex that constitutes the imidazole glycerol phosphate synthase holoenzyme); 31600 Da (1 * 11600 (HisH) + 1 * 31600 (HisF), gel filtration (Sephacryl S-100), the HisH and HisF proteins form a stable 1:1 dimeric complex that constitutes the imidazole glycerol phosphate synthase holoenzyme); 47500 Da (gel filtration)
pH optimum: 6-8 (L-glutamine-dependent activity catalyzed by IGP synthase holoenzyme); 8 (assay at); 8-9 (ammonia-dependent activity catalyzed by HisF)
pH range: 8.5 (85% of maximal activity, L-glutamine-dependent activity catalyzed by IGP synthase holoenzyme); 9.5 (22% of maximal activity, L-glutamine-dependent activity catalyzed by IGP synthase holoenzyme)
Temperature optimum: 30 °C (assay at)
Thermal stability: 27 °C (30 d, imidazole glycerol phosphate synthase holoenzyme, 50% loss of activity. The HisF and HisH proteins exhibit half-lives of less than 48 h under similar conditions)
Storage: 27°C, 30 days, imidazole glycerol phosphate synthase holoenzyme, 50% loss of activity
Names used: HIS7; IGP synthase

Chaudhuri, B.N.; Lange, S.C.; Myers, R.S.; Davisson, V.J.; Smith, J.L. Toward understanding the mechanism of the complex cyclization reaction catalyzed by imidazole glycerolphosphate synthase: crystal structures of a ternary complex and the free enzyme (2003), Biochemistry, 42, 7003-7012.
Organisms: Saccharomyces cerevisiae
Protein: HIS7 (P33734)
Natural substrates and products: L-glutamine + N1-[(5'-phosphoribulosyl)formimino]-5-aminoimidazole-4-carboxamido-1-beta-D-ribofuranosyl 5'-phosphate -> L-glutamate + D-erythro-1-(imidazol-4-yl)glycerol phosphate + 5-amino-1-(5-phospho-D-ribosyl)imidazole-4-carboxamide (the imidazole glycerol phosphate synthase catalyzes formation of the imidazole ring in histidine biosynthesis)
Substrates and products: L-glutamine + N1-[(5'-phosphoribulosyl)formimino]-5-aminoimidazole-4-carboxamido-1-beta-D-ribofuranosyl 5'-phosphate -> L-glutamate + D-erythro-1-(imidazol-4-yl)glycerol phosphate + 5-amino-1-(5-phospho-D-ribosyl)imidazole-4-carboxamide (the enzyme is also a glutamine amidotransferase, which produces ammonia in a glutaminase active site and channels it through a 30 A internal tunnel to a cyclase active site); NH4+ + N1-[(5'-phosphoribulosyl)formimino]-5-aminoimidazole-4-carboxamido-1-beta-D-ribofuranosyl 5'-phosphate -> D-erythro-1-(imidazol-4-yl)glycerol phosphate + 5-amino-1-(5-phospho-D-ribosyl)imidazole-4-carboxamide
Inhibitors (-): 6-diazo-5-oxo-L-norleucine; acivicin
Crystal structure: structures of a complex of the substrate N1-[(5'-phosphoribulosyl)formimino]-5-aminoimidazole-4-carboxamido-1-beta-D-ribofuranosyl 5'-phosphate and imidazole glycerol phosphate synthase covalently modified by the glutamine analogue acvicin at 2.5 A, apoenzyme at 2.4 A, and imidazole glycerol phosphate synthase inactivated by the glutamine analogue 6-diazo-5-oxo-L-norleucine at 2.5 A. Comparison of the free, acivicin-, and 6-diazo-5-oxo-L-norleucine-inactivated forms of the glutaminase active site reveals structural changes relevant to activation. The N1-[(5'-phosphoribulosyl)formimino]-5-aminoimidazole-4-carboxamido-1-beta-D-ribofuranosyl 5'-phosphate-bound and -free forms of the enzyme shed light on flexible parts of the molecule with potential roles in crosstalk between active sites
Names used: IGPS

Myers, R.S.; Jensen, J.R.; Deras, I.L.; Smith, J.L.; Davisson, V.J. Substrate-induced changes in the ammonia channel for imidazole glycerol phosphate synthase (2003), Biochemistry, 42, 7013-7022.
Organisms: Saccharomyces cerevisiae
Protein: HIS7 (P33734)
Substrates and products: L-glutamine + N1-[(5'-phosphoribulosyl)formimino]-5-aminoimidazole-4-carboxamido-1-beta-D-ribofuranosyl 5'-phosphate -> L-glutamate + D-erythro-1-(imidazol-4-yl)glycerol phosphate + 5-amino-1-(5-phospho-D-ribosyl)imidazole-4-carboxamide; the glutaminase activity of the enzyme is stimulated 4900fold in the presence of the acceptor substrate N1-[(5'-phosphoribulosyl)formimino]-5-aminoimidazole-4-carboxamido-1-beta-D-ribofuranosyl 5'-phosphate; NH4+ + N1-[(5'-phosphoribulosyl)formimino]-5-aminoimidazole-4-carboxamido-1-beta-D-ribofuranosyl 5'-phosphate -> D-erythro-1-(imidazol-4-yl)glycerol phosphate + 5-amino-1-(5-phospho-D-ribosyl)imidazole-4-carboxamide
Inhibitors (-): albizziin (mixed type inhibition versus N1-[(5'-phosphoribulosyl)formimino]-5-aminoimidazole-4-carboxamido-1-beta-D-ribofuranosyl 5'-phosphate, competitive inhibition versus L-glutamine); N1-[(5'-phosphoarabinitolyl)-formimino]-5-aminoimidazole-4-carboxamide ribonucleotide (competitive versus N1-[(5'-phosphoribulosyl)formimino]-5-aminoimidazole-4-carboxamido-1-beta-D-ribofuranosyl 5'-phosphate, mixed type inhibition versus L-glutamine); N1-[(5'-phosphoribitolyl)-formimino]-5-aminoimidazole-4-carboxamide ribonucleotide (competitive versus N1-[(5'-phosphoribulosyl)formimino]-5-aminoimidazole-4-carboxamido-1-beta-D-ribofuranosyl 5'-phosphate)
Ki: 0.00067 mM for N1-[(5'-phosphoarabinitolyl)-formimino]-5-aminoimidazole-4-carboxamide ribonucleotide (pH 7.0, 30°C, substrate: N1-[(5'-phosphoribulosyl)formimino]-5-aminoimidazole-4-carboxamido-1-beta-D-ribofuranosyl 5'-phosphate); 0.0016 mM for N1-[(5'-phosphoarabinitolyl)-formimino]-5-aminoimidazole-4-carboxamide ribonucleotide (pH 7.0, 30°C, substrate: L-glutamine, uncompetitive inhibition constant); 0.003 mM for N1-[(5'-phosphoarabinitolyl)-formimino]-5-aminoimidazole-4-carboxamide ribonucleotide (pH 7.0, 30°C, substrate: L-glutamine, competitive inhibition constant); 0.004 mM for N1-[(5'-phosphoribitolyl)-formimino]-5-aminoimidazole-4-carboxamide ribonucleotide (pH 7.0, 30°C, N1-[(5'-phosphoribulosyl)formimino]-5-aminoimidazole-4-carboxamido-1-beta-D-ribofuranosyl 5'-phosphate); 0.38 mM for albizziin (pH 7.0, 30°C, substrate: L-glutamine); 0.6 mM for albizziin (pH 7.0, 30°C, competitive inhibition constant, substrate: N1-[(5'-phosphoribulosyl)formimino]-5-aminoimidazole-4-carboxamido-1-beta-D-ribofuranosyl 5'-phosphate); 1.6 mM for albizziin (pH 7.0, 30°C, uncompetitive inhibition constant, substrate: N1-[(5'-phosphoribulosyl)formimino]-5-aminoimidazole-4-carboxamido-1-beta-D-ribofuranosyl 5'-phosphate)
KM: 0.0016 mM for N1-[(5'-phosphoribulosyl)formimino]-5-aminoimidazole-4-carboxamido-1-beta-D-ribofuranosyl 5'-phosphate (pH 7.0, 30°C, cosubstrate: L-glutamine, mutant enzyme R239K); 0.0018 mM for N1-[(5'-phosphoribulosyl)formimino]-5-aminoimidazole-4-carboxamido-1-beta-D-ribofuranosyl 5'-phosphate (pH 7.0, 30°C, cosubstrate: L-glutamine, mutant enzyme K360A); 0.002 mM for N1-[(5'-phosphoribulosyl)formimino]-5-aminoimidazole-4-carboxamido-1-beta-D-ribofuranosyl 5'-phosphate (pH 7.0, 30°C, cosubstrate: L-glutamine, mutant enzyme K258R); 0.0023 mM for N1-[(5'-phosphoribulosyl)formimino]-5-aminoimidazole-4-carboxamido-1-beta-D-ribofuranosyl 5'-phosphate (pH 7.0, 30°C, cosubstrate: L-glutamine, mutant enzyme K360R); 0.003 mM for N1-[(5'-phosphoribulosyl)formimino]-5-aminoimidazole-4-carboxamido-1-beta-D-ribofuranosyl 5'-phosphate (pH 7.0, 30°C, cosubstrate: L-glutamine, mutant enzyme R239A); 0.005 mM for N1-[(5'-phosphoribulosyl)formimino]-5-aminoimidazole-4-carboxamido-1-beta-D-ribofuranosyl 5'-phosphate (pH 7.0, 30°C, cosubstrate: L-glutamine, wild-type enzyme); 0.008 mM for N1-[(5'-phosphoribulosyl)formimino]-5-aminoimidazole-4-carboxamido-1-beta-D-ribofuranosyl 5'-phosphate (pH 7.0, 30°C, cosubstrate: L-glutamine, mutant enzyme R239H); 0.046 mM for N1-[(5'-phosphoribulosyl)formimino]-5-aminoimidazole-4-carboxamido-1-beta-D-ribofuranosyl 5'-phosphate (pH 7.0, 30°C, cosubstrate: NH4+, mutant enzyme K258R); 0.053 mM for N1-[(5'-phosphoribulosyl)formimino]-5-aminoimidazole-4-carboxamido-1-beta-D-ribofuranosyl 5'-phosphate (pH 7.0, 30°C, cosubstrate: NH4+, mutant enzyme R239A); 0.055 mM for N1-[(5'-phosphoribulosyl)formimino]-5-aminoimidazole-4-carboxamido-1-beta-D-ribofuranosyl 5'-phosphate (pH 7.0, 30°C, cosubstrate: NH4+, wild-type enzyme); 0.065 mM for N1-[(5'-phosphoribulosyl)formimino]-5-aminoimidazole-4-carboxamido-1-beta-D-ribofuranosyl 5'-phosphate (pH 7.0, 30°C, cosubstrate: NH4+, mutant enzyme K360A); 0.072 mM for N1-[(5'-phosphoribulosyl)formimino]-5-aminoimidazole-4-carboxamido-1-beta-D-ribofuranosyl 5'-phosphate (pH 7.0, 30°C, cosubstrate: NH4+, mutant enzyme K360R); 0.075 mM for N1-[(5'-phosphoribulosyl)formimino]-5-aminoimidazole-4-carboxamido-1-beta-D-ribofuranosyl 5'-phosphate (pH 7.0, 30°C, cosubstrate: NH4+, mutant enzyme R239H); 0.08 mM for N1-[(5'-phosphoribulosyl)formimino]-5-aminoimidazole-4-carboxamido-1-beta-D-ribofuranosyl 5'-phosphate (pH 7.0, 30°C, cosubstrate: NH4+, mutant enzyme R239K); 0.098 mM for N1-[(5'-phosphoribulosyl)formimino]-5-aminoimidazole-4-carboxamido-1-beta-D-ribofuranosyl 5'-phosphate (pH 7.0, 30°C, cosubstrate: L-glutamine, mutant enzyme K258A); 0.139 mM for N1-[(5'-phosphoribulosyl)formimino]-5-aminoimidazole-4-carboxamido-1-beta-D-ribofuranosyl 5'-phosphate (pH 7.0, 30°C, cosubstrate: NH4+, mutant enzyme K258A); 1.3 mM for L-glutamine (pH 7.0, 30°C, cosubstrate: N1-[(5'-phosphoribulosyl)formimino]-5-aminoimidazole-4-carboxamido-1-beta-D-ribofuranosyl 5'-phosphate, mutant enzyme R239K); 1.8 mM for L-glutamine (pH 7.0, 30°C, cosubstrate: N1-[(5'-phosphoribulosyl)formimino]-5-aminoimidazole-4-carboxamido-1-beta-D-ribofuranosyl 5'-phosphate, wild-type enzyme); 1.9 mM for L-glutamine (pH 7.0, 30°C, cosubstrate: N1-[(5'-phosphoribulosyl)formimino]-5-aminoimidazole-4-carboxamido-1-beta-D-ribofuranosyl 5'-phosphate, mutant enzyme K258R); 1.9 mM for L-glutamine (pH 7.0, 30°C, cosubstrate: N1-[(5'-phosphoribulosyl)formimino]-5-aminoimidazole-4-carboxamido-1-beta-D-ribofuranosyl 5'-phosphate, mutant enzyme K360R); 1.96 mM for L-glutamine (pH 7.0, 30°C, cosubstrate: N1-[(5'-phosphoribulosyl)formimino]-5-aminoimidazole-4-carboxamido-1-beta-D-ribofuranosyl 5'-phosphate, mutant enzyme K360A); 2.1 mM for L-glutamine (pH 7.0, 30°C, cosubstrate: N1-[(5'-phosphoribulosyl)formimino]-5-aminoimidazole-4-carboxamido-1-beta-D-ribofuranosyl 5'-phosphate, mutant enzyme R239H); 6.5 mM for L-glutamine (pH 7.0, 30°C, cosubstrate: N1-[(5'-phosphoribulosyl)formimino]-5-aminoimidazole-4-carboxamido-1-beta-D-ribofuranosyl 5'-phosphate, mutant enzyme K258A)
KM: 6.5 mM for L-glutamine (pH 7.0, 30°C, cosubstrate: N1-[(5'-phosphoribulosyl)formimino]-5-aminoimidazole-4-carboxamido-1-beta-D-ribofuranosyl 5'-phosphate, mutant enzyme R239A)
kcat: 0.025 s-1 for L-glutamine (pH 7.0, 30°C, cosubstrate: N1-[(5'-phosphoribulosyl)formimino]-5-aminoimidazole-4-carboxamido-1-beta-D-ribofuranosyl 5'-phosphate, mutant enzyme K258A); 0.045 s-1 for N1-[(5'-phosphoribulosyl)formimino]-5-aminoimidazole-4-carboxamido-1-beta-D-ribofuranosyl 5'-phosphate (pH 7.0, 30°C, cosubstrate: L-glutamine, mutant enzyme K258A); 0.126 s-1 for N1-[(5'-phosphoribulosyl)formimino]-5-aminoimidazole-4-carboxamido-1-beta-D-ribofuranosyl 5'-phosphate (pH 7.0, 30°C, cosubstrate: L-glutamine, mutant enzyme K258R); 0.15 s-1 for N1-[(5'-phosphoribulosyl)formimino]-5-aminoimidazole-4-carboxamido-1-beta-D-ribofuranosyl 5'-phosphate (pH 7.0, 30°C, cosubstrate: NH4+, mutant enzyme R239A); 0.16 s-1 for L-glutamine (pH 7.0, 30°C, cosubstrate: N1-[(5'-phosphoribulosyl)formimino]-5-aminoimidazole-4-carboxamido-1-beta-D-ribofuranosyl 5'-phosphate, mutant enzyme K258R); 0.21 s-1 for N1-[(5'-phosphoribulosyl)formimino]-5-aminoimidazole-4-carboxamido-1-beta-D-ribofuranosyl 5'-phosphate (pH 7.0, 30°C, cosubstrate: NH4+, mutant enzyme R239H); 0.24 s-1 for N1-[(5'-phosphoribulosyl)formimino]-5-aminoimidazole-4-carboxamido-1-beta-D-ribofuranosyl 5'-phosphate (pH 7.0, 30°C, cosubstrate: L-glutamine, mutant enzyme K360A); 0.29 s-1 for N1-[(5'-phosphoribulosyl)formimino]-5-aminoimidazole-4-carboxamido-1-beta-D-ribofuranosyl 5'-phosphate (pH 7.0, 30°C, cosubstrate: L-glutamine, mutant enzyme K360R); 0.3 s-1 for N1-[(5'-phosphoribulosyl)formimino]-5-aminoimidazole-4-carboxamido-1-beta-D-ribofuranosyl 5'-phosphate (pH 7.0, 30°C, cosubstrate: NH4+, mutant enzyme R239K); 0.31 s-1 for N1-[(5'-phosphoribulosyl)formimino]-5-aminoimidazole-4-carboxamido-1-beta-D-ribofuranosyl 5'-phosphate (pH 7.0, 30°C, cosubstrate: NH4+, mutant enzyme K360R); 0.49 s-1 for L-glutamine (pH 7.0, 30°C, cosubstrate: N1-[(5'-phosphoribulosyl)formimino]-5-aminoimidazole-4-carboxamido-1-beta-D-ribofuranosyl 5'-phosphate, mutant enzyme K360A); 0.7 s-1 for N1-[(5'-phosphoribulosyl)formimino]-5-aminoimidazole-4-carboxamido-1-beta-D-ribofuranosyl 5'-phosphate (pH 7.0, 30°C, cosubstrate: NH4+, mutant enzyme K360A); 0.845 s-1 for N1-[(5'-phosphoribulosyl)formimino]-5-aminoimidazole-4-carboxamido-1-beta-D-ribofuranosyl 5'-phosphate (pH 7.0, 30°C, cosubstrate: NH4+, wild-type enzyme); 1.13 s-1 for L-glutamine (pH 7.0, 30°C, cosubstrate: N1-[(5'-phosphoribulosyl)formimino]-5-aminoimidazole-4-carboxamido-1-beta-D-ribofuranosyl 5'-phosphate, mutant enzyme K360R); 3.9 s-1 for N1-[(5'-phosphoribulosyl)formimino]-5-aminoimidazole-4-carboxamido-1-beta-D-ribofuranosyl 5'-phosphate (pH 7.0, 30°C, cosubstrate: L-glutamine, mutant enzyme R239H); 4.3 s-1 for N1-[(5'-phosphoribulosyl)formimino]-5-aminoimidazole-4-carboxamido-1-beta-D-ribofuranosyl 5'-phosphate (pH 7.0, 30°C, cosubstrate: L-glutamine, mutant enzyme R239A); 5 s-1 for N1-[(5'-phosphoribulosyl)formimino]-5-aminoimidazole-4-carboxamido-1-beta-D-ribofuranosyl 5'-phosphate (pH 7.0, 30°C, cosubstrate: NH4+, mutant enzyme K258R); 5.4 s-1 for N1-[(5'-phosphoribulosyl)formimino]-5-aminoimidazole-4-carboxamido-1-beta-D-ribofuranosyl 5'-phosphate (pH 7.0, 30°C, cosubstrate: L-glutamine, wild-type enzyme); 5.4 s-1 for N1-[(5'-phosphoribulosyl)formimino]-5-aminoimidazole-4-carboxamido-1-beta-D-ribofuranosyl 5'-phosphate (pH 7.0, 30°C, cosubstrate: NH4+, mutant enzyme K258A); 6 s-1 for L-glutamine (pH 7.0, 30°C, cosubstrate: N1-[(5'-phosphoribulosyl)formimino]-5-aminoimidazole-4-carboxamido-1-beta-D-ribofuranosyl 5'-phosphate, mutant enzyme R239H); 6.9 s-1 for L-glutamine (pH 7.0, 30°C, cosubstrate: N1-[(5'-phosphoribulosyl)formimino]-5-aminoimidazole-4-carboxamido-1-beta-D-ribofuranosyl 5'-phosphate, mutant enzyme R239A); 6.9 s-1 for L-glutamine (pH 7.0, 30°C, cosubstrate: N1-[(5'-phosphoribulosyl)formimino]-5-aminoimidazole-4-carboxamido-1-beta-D-ribofuranosyl 5'-phosphate, wild-type enzyme); 8.7 s-1 for N1-[(5'-phosphoribulosyl)formimino]-5-aminoimidazole-4-carboxamido-1-beta-D-ribofuranosyl 5'-phosphate (pH 7.0, 30°C, cosubstrate: L-glutamine, mutant enzyme R239K)
kcat: 9 s-1 for L-glutamine (pH 7.0, 30°C, cosubstrate: N1-[(5'-phosphoribulosyl)formimino]-5-aminoimidazole-4-carboxamido-1-beta-D-ribofuranosyl 5'-phosphate, mutant enzyme R239K)
kcat/KM: 0.0011 mM-1 s-1 for L-glutamine (pH 7.0, 30°C, cosubstrate: N1-[(5'-phosphoribulosyl)formimino]-5-aminoimidazole-4-carboxamido-1-beta-D-ribofuranosyl 5'-phosphate, mutant enzyme R239A); 0.0028 mM-1 s-1 for L-glutamine (pH 7.0, 30°C, cosubstrate: N1-[(5'-phosphoribulosyl)formimino]-5-aminoimidazole-4-carboxamido-1-beta-D-ribofuranosyl 5'-phosphate, mutant enzyme R239H); 0.0036 mM-1 s-1 for L-glutamine (pH 7.0, 30°C, cosubstrate: N1-[(5'-phosphoribulosyl)formimino]-5-aminoimidazole-4-carboxamido-1-beta-D-ribofuranosyl 5'-phosphate, mutant enzyme K258A); 0.007 mM-1 s-1 for L-glutamine (pH 7.0, 30°C, cosubstrate: N1-[(5'-phosphoribulosyl)formimino]-5-aminoimidazole-4-carboxamido-1-beta-D-ribofuranosyl 5'-phosphate, mutant enzyme R239K); 0.039 mM-1 s-1 for N1-[(5'-phosphoribulosyl)formimino]-5-aminoimidazole-4-carboxamido-1-beta-D-ribofuranosyl 5'-phosphate (pH 7.0, 30°C, cosubstrate: NH4+, mutant enzyme K258A); 0.084 mM-1 s-1 for L-glutamine (pH 7.0, 30°C, cosubstrate: N1-[(5'-phosphoribulosyl)formimino]-5-aminoimidazole-4-carboxamido-1-beta-D-ribofuranosyl 5'-phosphate, mutant enzyme K258R); 0.12 mM-1 s-1 for N1-[(5'-phosphoribulosyl)formimino]-5-aminoimidazole-4-carboxamido-1-beta-D-ribofuranosyl 5'-phosphate (pH 7.0, 30°C, cosubstrate: NH4+, mutant enzyme K258R); 0.247 mM-1 s-1 for L-glutamine (pH 7.0, 30°C, cosubstrate: N1-[(5'-phosphoribulosyl)formimino]-5-aminoimidazole-4-carboxamido-1-beta-D-ribofuranosyl 5'-phosphate, mutant enzyme K360A); 0.46 mM-1 s-1 for N1-[(5'-phosphoribulosyl)formimino]-5-aminoimidazole-4-carboxamido-1-beta-D-ribofuranosyl 5'-phosphate (pH 7.0, 30°C, cosubstrate: L-glutamine, mutant enzyme K258A); 0.5 mM-1 s-1 for N1-[(5'-phosphoribulosyl)formimino]-5-aminoimidazole-4-carboxamido-1-beta-D-ribofuranosyl 5'-phosphate (pH 7.0, 30°C, cosubstrate: L-glutamine, mutant enzyme R239H); 0.59 mM-1 s-1 for L-glutamine (pH 7.0, 30°C, cosubstrate: N1-[(5'-phosphoribulosyl)formimino]-5-aminoimidazole-4-carboxamido-1-beta-D-ribofuranosyl 5'-phosphate, mutant enzyme K360R); 1.4 mM-1 s-1 for N1-[(5'-phosphoribulosyl)formimino]-5-aminoimidazole-4-carboxamido-1-beta-D-ribofuranosyl 5'-phosphate (pH 7.0, 30°C, cosubstrate: L-glutamine, mutant enzyme R239A); 2.8 mM-1 s-1 for N1-[(5'-phosphoribulosyl)formimino]-5-aminoimidazole-4-carboxamido-1-beta-D-ribofuranosyl 5'-phosphate (pH 7.0, 30°C, cosubstrate: NH4+, mutant enzyme R239A); 2.9 mM-1 s-1 for N1-[(5'-phosphoribulosyl)formimino]-5-aminoimidazole-4-carboxamido-1-beta-D-ribofuranosyl 5'-phosphate (pH 7.0, 30°C, cosubstrate: NH4+, mutant enzyme R239H); 3.8 mM-1 s-1 for L-glutamine (pH 7.0, 30°C, cosubstrate: N1-[(5'-phosphoribulosyl)formimino]-5-aminoimidazole-4-carboxamido-1-beta-D-ribofuranosyl 5'-phosphate, wild-type enzyme); 3.8 mM-1 s-1 for N1-[(5'-phosphoribulosyl)formimino]-5-aminoimidazole-4-carboxamido-1-beta-D-ribofuranosyl 5'-phosphate (pH 7.0, 30°C, cosubstrate: NH4+, mutant enzyme R239K); 4.3 mM-1 s-1 for N1-[(5'-phosphoribulosyl)formimino]-5-aminoimidazole-4-carboxamido-1-beta-D-ribofuranosyl 5'-phosphate (pH 7.0, 30°C, cosubstrate: NH4+, mutant enzyme K360R); 5.5 mM-1 s-1 for N1-[(5'-phosphoribulosyl)formimino]-5-aminoimidazole-4-carboxamido-1-beta-D-ribofuranosyl 5'-phosphate (pH 7.0, 30°C, cosubstrate: L-glutamine, mutant enzyme R239K); 11 mM-1 s-1 for N1-[(5'-phosphoribulosyl)formimino]-5-aminoimidazole-4-carboxamido-1-beta-D-ribofuranosyl 5'-phosphate (pH 7.0, 30°C, cosubstrate: NH4+, mutant enzyme K360A); 15 mM-1 s-1 for N1-[(5'-phosphoribulosyl)formimino]-5-aminoimidazole-4-carboxamido-1-beta-D-ribofuranosyl 5'-phosphate (pH 7.0, 30°C, cosubstrate: NH4+, wild-type enzyme); 60 mM-1 s-1 for N1-[(5'-phosphoribulosyl)formimino]-5-aminoimidazole-4-carboxamido-1-beta-D-ribofuranosyl 5'-phosphate (pH 7.0, 30°C, cosubstrate: L-glutamine, mutant enzyme K258R); 110 mM-1 s-1 for N1-[(5'-phosphoribulosyl)formimino]-5-aminoimidazole-4-carboxamido-1-beta-D-ribofuranosyl 5'-phosphate (pH 7.0, 30°C, cosubstrate: L-glutamine, mutant enzyme K360R); 130 mM-1 s-1 for N1-[(5'-phosphoribulosyl)formimino]-5-aminoimidazole-4-carboxamido-1-beta-D-ribofuranosyl 5'-phosphate (pH 7.0, 30°C, cosubstrate: L-glutamine, mutant enzyme K360A)
kcat/KM: 1200 mM-1 s-1 for N1-[(5'-phosphoribulosyl)formimino]-5-aminoimidazole-4-carboxamido-1-beta-D-ribofuranosyl 5'-phosphate (pH 7.0, 30°C, cosubstrate: L-glutamine, wild-type enzyme)
Variants: K258A (ratio of glutamine turnover to N1-[(5'-phosphoribulosyl)formimino]-5-aminoimidazole-4-carboxamido-1-beta-D-ribofuranosyl 5'-phosphate turnover is 43:1 (wild-type ratio is 1:1), 2600fold decrease in kcat/KM of N1-[(5'-phosphoribulosyl)formimino]-5-aminoimidazole-4-carboxamido-1-beta-D-ribofuranosyl 5'-phosphate (cosubstrate L-glutamine), 385fold decrease in kcat/Km N1-[(5'-phosphoribulosyl)formimino]-5-aminoimidazole-4-carboxamido-1-beta-D-ribofuranosyl 5'-phosphate (cosubstrate: NH4+), 1055fold decrease in kcat/Km of L-glutamine); K258R (ratio of glutamine turnover to N1-[(5'-phosphoribulosyl)formimino]-5-aminoimidazole-4-carboxamido-1-beta-D-ribofuranosyl 5'-phosphate turnover is 3:1 (wild-type ratio is 1:1), 20fold decrease in kcat/KM of N1-[(5'-phosphoribulosyl)formimino]-5-aminoimidazole-4-carboxamido-1-beta-D-ribofuranosyl 5'-phosphate (cosubstrate L-glutamine), 125fold decrease in kcat/Km N1-[(5'-phosphoribulosyl)formimino]-5-aminoimidazole-4-carboxamido-1-beta-D-ribofuranosyl 5'-phosphate (cosubstrate: NH4+), 45fold decrease in kcat/Km of L-glutamine); K360R (ratio of glutamine turnover to N1-[(5'-phosphoribulosyl)formimino]-5-aminoimidazole-4-carboxamido-1-beta-D-ribofuranosyl 5'-phosphate turnover is 1:1 (identical to wild-type ratio), 1090fold decrease in kcat/KM of N1-[(5'-phosphoribulosyl)formimino]-5-aminoimidazole-4-carboxamido-1-beta-D-ribofuranosyl 5'-phosphate (cosubstrate L-glutamine), 3.5fold decrease in kcat/Km N1-[(5'-phosphoribulosyl)formimino]-5-aminoimidazole-4-carboxamido-1-beta-D-ribofuranosyl 5'-phosphate (cosubstrate: NH4+), 6.4fold decrease in kcat/Km of L-glutamine); R239A (ratio of glutamine turnover to N1-[(5'-phosphoribulosyl)formimino]-5-aminoimidazole-4-carboxamido-1-beta-D-ribofuranosyl 5'-phosphate turnover is 122:1 (wild-type ratio is 1:1), 860fold decrease in kcat/KM of N1-[(5'-phosphoribulosyl)formimino]-5-aminoimidazole-4-carboxamido-1-beta-D-ribofuranosyl 5'-phosphate (cosubstrate L-glutamine), 5.4fold decrease in kcat/Km N1-[(5'-phosphoribulosyl)formimino]-5-aminoimidazole-4-carboxamido-1-beta-D-ribofuranosyl 5'-phosphate (cosubstrate: NH4+), 3450fold decrease in kcat/Km of L-glutamine); R239H (ratio of glutamine turnover to N1-[(5'-phosphoribulosyl)formimino]-5-aminoimidazole-4-carboxamido-1-beta-D-ribofuranosyl 5'-phosphate turnover is 154:1 (wild-type ratio is 1:1), 2400fold decrease in kcat/KM of N1-[(5'-phosphoribulosyl)formimino]-5-aminoimidazole-4-carboxamido-1-beta-D-ribofuranosyl 5'-phosphate (cosubstrate L-glutamine), 5.2fold decrease in kcat/Km N1-[(5'-phosphoribulosyl)formimino]-5-aminoimidazole-4-carboxamido-1-beta-D-ribofuranosyl 5'-phosphate (cosubstrate: NH4+), 1360fold decrease in kcat/Km of L-glutamine); R239K (ratio of glutamine turnover to N1-[(5'-phosphoribulosyl)formimino]-5-aminoimidazole-4-carboxamido-1-beta-D-ribofuranosyl 5'-phosphate turnover is 40:1 (wild-type ratio is 1:1), 218fold decrease in kcat/KM of N1-[(5'-phosphoribulosyl)formimino]-5-aminoimidazole-4-carboxamido-1-beta-D-ribofuranosyl 5'-phosphate (cosubstrate L-glutamine), 3.9fold decrease in kcat/Km N1-[(5'-phosphoribulosyl)formimino]-5-aminoimidazole-4-carboxamido-1-beta-D-ribofuranosyl 5'-phosphate (cosubstrate: NH4+), 540fold decrease in kcat/Km of L-glutamine); R360A (ratio of glutamine turnover to N1-[(5'-phosphoribulosyl)formimino]-5-aminoimidazole-4-carboxamido-1-beta-D-ribofuranosyl 5'-phosphate turnover is 3:1 (wild-type ratio is 1:1), 9.2fold decrease in kcat/KM of N1-[(5'-phosphoribulosyl)formimino]-5-aminoimidazole-4-carboxamido-1-beta-D-ribofuranosyl 5'-phosphate (cosubstrate L-glutamine), 1.4fold decrease in kcat/Km N1-[(5'-phosphoribulosyl)formimino]-5-aminoimidazole-4-carboxamido-1-beta-D-ribofuranosyl 5'-phosphate (cosubstrate: NH4+), 15fold decrease in kcat/Km of L-glutamine)
pH optimum: 7 (assay at)
Temperature optimum: 30 °C (assay at)
Names used: IGP synthase

Myers, R.S.; Amaro, R.E.; Luthey-Schulten, Z.A.; Davisson, V.J. Reaction coupling through interdomain contacts in imidazole glycerol phosphate synthase (2005), Biochemistry, 44, 11974-11985.
Organisms: Saccharomyces cerevisiae
Protein: HIS7 (P33734)
Substrates and products: L-glutamine + N1-[(5'-phosphoribulosyl)formimino]-5-aminoimidazole-4-carboxamido-1-beta-D-ribofuranosyl 5'-phosphate -> L-glutamate + D-erythro-1-(imidazol-4-yl)glycerol phosphate + 5-amino-1-(5-phospho-D-ribosyl)imidazole-4-carboxamide; the enzyme also shows glutaminase activity. The glutaminase activity of the glutaminase domain is tightly regulated by the acceptor substrate domain. In IGP synthase the glutaminase and N1-[(5'-phosphoribulosyl)formimino]-5-aminoimidazole-4-carboxamido-1-beta-D-ribofuranosyl 5'-phosphate binding sites are separated by 30 A. Using kinetic analyses of site-specific mutants and molecular dynamic simulations, it is determined that an interdomain salt bridge in IGP synthase between D359 and K196 (approximately 16 A from the N1-[(5'-phosphoribulosyl)formimino]-5-aminoimidazole-4-carboxamido-1-beta-D-ribofuranosyl 5'-phosphate binding site) plays a key role in mediating communication between the two active sites. This interdomain contact modulates the glutaminase loop containing the histidine and glutamic acid of the catalytic triad to control glutamine hydrolysis; NH4+ + N1-[(5'-phosphoribulosyl)formimino]-5-aminoimidazole-4-carboxamido-1-beta-D-ribofuranosyl 5'-phosphate -> D-erythro-1-(imidazol-4-yl)glycerol phosphate + 5-amino-1-(5-phospho-D-ribosyl)imidazole-4-carboxamide
KM: 0.00027 mM for N1-[(5'-phosphoribulosyl)formimino]-5-aminoimidazole-4-carboxamido-1-beta-D-ribofuranosyl 5'-phosphate (pH 8.0, 30°C, cosubstrate: L-glutamine, mutant enzyme K196A); 0.0013 mM for N1-[(5'-phosphoribulosyl)formimino]-5-aminoimidazole-4-carboxamido-1-beta-D-ribofuranosyl 5'-phosphate (pH 8.0, 30°C, cosubstrate: L-glutamine, mutant enzyme N13A); 0.0036 mM for N1-[(5'-phosphoribulosyl)formimino]-5-aminoimidazole-4-carboxamido-1-beta-D-ribofuranosyl 5'-phosphate (pH 8.0, 30°C, cosubstrate: L-glutamine, mutant enzyme Q397A); 0.005 mM for N1-[(5'-phosphoribulosyl)formimino]-5-aminoimidazole-4-carboxamido-1-beta-D-ribofuranosyl 5'-phosphate (pH 8.0, 30°C, cosubstrate: L-glutamine, wild-type enzyme); 0.0055 mM for N1-[(5'-phosphoribulosyl)formimino]-5-aminoimidazole-4-carboxamido-1-beta-D-ribofuranosyl 5'-phosphate (pH 8.0, 30°C, cosubstrate: L-glutamine, mutant enzyme D359A); 0.0141 mM for N1-[(5'-phosphoribulosyl)formimino]-5-aminoimidazole-4-carboxamido-1-beta-D-ribofuranosyl 5'-phosphate (pH 8.0, 30°C, cosubstrate: L-glutamine, mutant enzyme K196A/D359A); 0.026 mM for N1-[(5'-phosphoribulosyl)formimino]-5-aminoimidazole-4-carboxamido-1-beta-D-ribofuranosyl 5'-phosphate (pH 8.0, 30°C, cosubstrate: NH4+, mutant enzyme K196A/D359A); 0.03 mM for N1-[(5'-phosphoribulosyl)formimino]-5-aminoimidazole-4-carboxamido-1-beta-D-ribofuranosyl 5'-phosphate (pH 8.0, 30°C, cosubstrate: NH4+, mutant enzyme Q397A); 0.034 mM for N1-[(5'-phosphoribulosyl)formimino]-5-aminoimidazole-4-carboxamido-1-beta-D-ribofuranosyl 5'-phosphate (pH 8.0, 30°C, cosubstrate: NH4+, mutant enzyme K196A); 0.055 mM for N1-[(5'-phosphoribulosyl)formimino]-5-aminoimidazole-4-carboxamido-1-beta-D-ribofuranosyl 5'-phosphate (pH 8.0, 30°C, cosubstrate: NH4+, wild-type enzyme); 0.071 mM for N1-[(5'-phosphoribulosyl)formimino]-5-aminoimidazole-4-carboxamido-1-beta-D-ribofuranosyl 5'-phosphate (pH 8.0, 30°C, cosubstrate: NH4+, mutant enzyme N13A); 0.109 mM for N1-[(5'-phosphoribulosyl)formimino]-5-aminoimidazole-4-carboxamido-1-beta-D-ribofuranosyl 5'-phosphate (pH 8.0, 30°C, cosubstrate: NH4+, mutant enzyme D359A); 0.49 mM for L-glutamine (pH 8.0, 30°C, mutant enzyme K196A); 1-4 mM for L-glutamine (pH 8.0, 30°C, mutant enzyme D359A); 1.8 mM for L-glutamine (pH 8.0, 30°C, wild-type enzyme); 2.3 mM for L-glutamine (pH 8.0, 30°C, mutant enzyme K196A/D359A); 4.8 mM for L-glutamine (pH 8.0, 30°C, mutant enzyme N13A); 7 mM for L-glutamine (pH 8.0, 30°C, mutant enzyme Q397A)
kcat: 0.00029 s-1 for N1-[(5'-phosphoribulosyl)formimino]-5-aminoimidazole-4-carboxamido-1-beta-D-ribofuranosyl 5'-phosphate (pH 8.0, 30°C, cosubstrate: L-glutamine, mutant enzyme D359A); 0.0059 s-1 for L-glutamine (pH 8.0, 30°C, mutant enzyme D359A); 0.007 s-1 for N1-[(5'-phosphoribulosyl)formimino]-5-aminoimidazole-4-carboxamido-1-beta-D-ribofuranosyl 5'-phosphate (pH 8.0, 30°C, cosubstrate: L-glutamine, mutant enzyme K196A/D359A); 0.007 s-1 for L-glutamine (pH 8.0, 30°C, mutant enzyme K196A/D359A); 0.01-1 s-1 for N1-[(5'-phosphoribulosyl)formimino]-5-aminoimidazole-4-carboxamido-1-beta-D-ribofuranosyl 5'-phosphate (pH 8.0, 30°C, cosubstrate: L-glutamine, mutant enzyme N13A); 0.019 s-1 for L-glutamine (pH 8.0, 30°C, mutant enzyme N13A); 0.11 s-1 for N1-[(5'-phosphoribulosyl)formimino]-5-aminoimidazole-4-carboxamido-1-beta-D-ribofuranosyl 5'-phosphate (pH 8.0, 30°C, cosubstrate: NH4+, mutant enzyme K196A/D359A); 0.35 s-1 for N1-[(5'-phosphoribulosyl)formimino]-5-aminoimidazole-4-carboxamido-1-beta-D-ribofuranosyl 5'-phosphate (pH 8.0, 30°C, cosubstrate: NH4+, mutant enzyme N13A); 0.38 s-1 for N1-[(5'-phosphoribulosyl)formimino]-5-aminoimidazole-4-carboxamido-1-beta-D-ribofuranosyl 5'-phosphate (pH 8.0, 30°C, cosubstrate: NH4+, mutant enzyme Q397A); 0.39 s-1 for N1-[(5'-phosphoribulosyl)formimino]-5-aminoimidazole-4-carboxamido-1-beta-D-ribofuranosyl 5'-phosphate (pH 8.0, 30°C, cosubstrate: NH4+, mutant enzyme D359A); 0.46 s-1 for N1-[(5'-phosphoribulosyl)formimino]-5-aminoimidazole-4-carboxamido-1-beta-D-ribofuranosyl 5'-phosphate (pH 8.0, 30°C, cosubstrate: NH4+, mutant enzyme K196A); 0.56 s-1 for N1-[(5'-phosphoribulosyl)formimino]-5-aminoimidazole-4-carboxamido-1-beta-D-ribofuranosyl 5'-phosphate (pH 8.0, 30°C, cosubstrate: L-glutamine, mutant enzyme Q397A); 0.6 s-1 for L-glutamine (pH 8.0, 30°C, mutant enzyme K196A); 0.74 s-1 for N1-[(5'-phosphoribulosyl)formimino]-5-aminoimidazole-4-carboxamido-1-beta-D-ribofuranosyl 5'-phosphate (pH 8.0, 30°C, cosubstrate: L-glutamine, mutant enzyme K196A); 0.845 s-1 for N1-[(5'-phosphoribulosyl)formimino]-5-aminoimidazole-4-carboxamido-1-beta-D-ribofuranosyl 5'-phosphate (pH 8.0, 30°C, cosubstrate: NH4+, wild-type enzyme); 1.4 s-1 for L-glutamine (pH 8.0, 30°C, mutant enzyme Q397A); 5.4 s-1 for N1-[(5'-phosphoribulosyl)formimino]-5-aminoimidazole-4-carboxamido-1-beta-D-ribofuranosyl 5'-phosphate (pH 8.0, 30°C, cosubstrate: L-glutamine, wild-type enzyme); 6.9 s-1 for L-glutamine (pH 8.0, 30°C, wild-type enzyme)